EC 4.2.1.137: sporulenol synthase (BRENDA)
Reaction: sporulenol = tetraprenyl-beta-curcumene + H2O
Class: Lyases > Carbon-oxygen lyases > Hydro-lyases
Synonyms: sqhC, tetraprenyl-beta-curcumene cyclase

Protein in Bacillus subtilis: sqhC (Q796C3) (gene sqhC) [Sato 2011b]; studied in [Okamoto 2013]
Natural substrates and products in Bacillus subtilis: tetraprenyl-alpha-curcumene + H2O -> (1R,2R,4aS,4bR,6aS,10aS,10bR,12aS)-2,4b,7,7,10a,12a-hexamethyl-1-[(3R)-3-(4-methylphenyl)butyl]octadecahydrochrysen-2-ol [Sato 2011b]; the enzyme forms tetracyclic terpenoid scaffold from tetraprenyl-beta-curcumene in vivo [Okamoto 2013]; tetraprenyl-beta-curcumene + H2O -> baciterpenol A [Okamoto 2013]
Substrates and products in Bacillus subtilis: tetraprenyl-alpha-curcumene + H2O -> (1R,2R,4aS,4bR,6aS,10aS,10bR,12aS)-2,4b,7,7,10a,12a-hexamethyl-1-[(3R)-3-(4-methylphenyl)butyl]octadecahydrochrysen-2-ol (product: the product is further converted by nonenzymatic autoxidation and thermal dehydration, overview) [Sato 2011b]; beta-hexaprene -> ? (substrate specificity, overview. Enzymatic cyclization of head-to-tail acyclic triterpene beta-hexaprene, a natural product isolated from Bacillus clausii, by tetraprenyl-beta-curcumene cyclase from Bacillus subtilis results in the formation of two unnatural pentacyclic triterpenes. The enzyme can be used to construct the 6/6/6/6/6-fused pentacyclic scaffold in vitro, suggesting that the active site cavity of the enzyme has sufficient space to accommodate this unnatural pentacyclic scaffold) [Okamoto 2013]
Function in Bacillus subtilis: evolution (tetraprenyl-beta-curcumene cyclase shows no sequence homology to any of the known terpene cyclases) [Sato 2011b]; metabolism (the enzyme is involved in biosynthesis of terpenes of the distinct family of sesquarterpenes, that are mono- and pentacyclic C35 terpenes biosynthesized via the cyclization of C35 isoprenoid, overview) [Sato 2011b]; evolution (the enzyme is a sesquarterpene cyclase) [Okamoto 2013]; metabolism (the enzyme is involved in biosynthetic pathway of sesquarterpenes (C35), overview) [Okamoto 2013]
Cloning in Bacillus subtilis: gene sqhC, expression in Escherichia coli using pColdTF [Sato 2011b]
Names used in Bacillus subtilis: sqhC [Sato 2011b]; tetraprenyl-beta-curcumene cyclase [Sato 2011b, Okamoto 2013]

Protein in Priestia megaterium: studied in [Sato 2011a, Okamoto 2013]
Natural substrates and products in Priestia megaterium: the enzyme forms tetracyclic terpenoid scaffold from tetraprenyl-beta-curcumene in vivo [Okamoto 2013]; tetraprenyl-beta-curcumene + H2O -> baciterpenol A [Okamoto 2013]
Substrates and products in Priestia megaterium: it is demonstrated that a tetraprenyl-beta-curcumene cyclase also cyclizes a tail-to-tail type of linear squalene into a bicyclic triterpenol, 8alpha-hydroxypolypoda-13,17,21-triene [Sato 2011a]; beta-hexaprene -> ? (substrate specificity, overview. Enzymatic cyclization of head-to-tail acyclic triterpene beta-hexaprene, a natural product isolated from Bacillus clausii, by tetraprenyl-beta-curcumene cyclase from Bacillus subtilis results in the formation of two unnatural pentacyclic triterpenes. The enzyme can be used to construct the 6/6/6/6/6-fused pentacyclic scaffold in vitro, suggesting that the active site cavity of the enzyme has sufficient space to accommodate this unnatural pentacyclic scaffold) [Okamoto 2013]
Function in Priestia megaterium: metabolism (tetraprenyl-beta-curcumene cyclase is bifunctional, cyclizing both tetraprenyl-beta-curcumene and squalene in vivo) [Sato 2011a]; evolution (the enzyme is a sesquarterpene cyclase) [Okamoto 2013]; metabolism (the enzyme is involved in biosynthetic pathway of sesquarterpenes (C35) and triterpenes (C30), overview) [Okamoto 2013]
Cloning in Priestia megaterium: expressed in Escherichia coli [Sato 2011a]
Names used in Priestia megaterium: tetraprenyl-beta-curcumene cyclase (bifunctional enzyme, cyclizing both tetraprenyl-beta-curcumene and squalene in vivo) [Sato 2011a]; tetraprenyl-beta-curcumene cyclase [Okamoto 2013]

Protein in Bacillus subtilis 168: sqhC (Q796C3) (gene sqhC) [Sato 2011b]
Natural substrates and products in Bacillus subtilis 168: tetraprenyl-alpha-curcumene + H2O -> (1R,2R,4aS,4bR,6aS,10aS,10bR,12aS)-2,4b,7,7,10a,12a-hexamethyl-1-[(3R)-3-(4-methylphenyl)butyl]octadecahydrochrysen-2-ol [Sato 2011b]
Substrates and products in Bacillus subtilis 168: tetraprenyl-alpha-curcumene + H2O -> (1R,2R,4aS,4bR,6aS,10aS,10bR,12aS)-2,4b,7,7,10a,12a-hexamethyl-1-[(3R)-3-(4-methylphenyl)butyl]octadecahydrochrysen-2-ol (product: the product is further converted by nonenzymatic autoxidation and thermal dehydration, overview) [Sato 2011b]

References:
[Sato 2011a] Sato, T.; Hoshino, H.; Yoshida, S.; Nakajima, M.; Hoshino, T. Bifunctional triterpene/sesquarterpene cyclase: Tetraprenyl-beta-curcumene cyclase is also squalene cyclase in bacillus megaterium (2011), J. Am. Chem. Soc., 133, 17540-17543.
[Sato 2011b] Sato, T.; Yoshida, S.; Hoshino, H.; Tanno, M.; Nakajima, M.; Hoshino, T. Sesquarterpenes (C35 terpenes) biosynthesized via the cyclization of a linear C35 isoprenoid by a tetraprenyl-beta-curcumene synthase and a tetraprenyl-beta-curcumene cyclase: identification of a new terpene cyclase (2011), J. Am. Chem. Soc., 133, 9734-9737.
[Okamoto 2013] Okamoto, W.; Sato, T. Enzymatic syntheses of unnatural head-to-tail pentacyclic triterpenes by tetraprenyl-beta-curcumene cyclase (2013), Tetrahedron Lett., 54, 6747-6750.